Glutaryl-CoA dehydrogenase, mitochondrial (gene GCDH, UniProt Q92947, HMDBP00202, locus 19p13.2); also called GCD

Organism: Homo sapiens
EC: 1.3.8.6
Location: Mitochondrion matrix
General function: Involved in acyl-CoA dehydrogenase activity
Specific function: Catalyzes the oxidative decarboxylation of glutaryl-CoA to crotonyl-CoA and CO(2) in the degradative pathway of L-lysine, L-hydroxylysine, and L-tryptophan metabolism. It uses electron transfer flavoprotein as its electron acceptor. Isoform Short is inactive.
Domains: Acyl-CoA_dh_1 (PF00441), Acyl-CoA_dh_M (PF02770), Acyl-CoA_dh_N (PF02771)

Reactions:
Glutaryl-CoA+electron-transfer flavoprotein = Crotonoyl-CoA+CO(2) + reduced electron-transfer flavoprotein (experimental data)
reaction R02487 (experimental data)
Glutaryl-CoA+Electron-transferring flavoprotein = Crotonoyl-CoA+Reduced electron-transferring flavoprotein + Carbon dioxide (experimental data; R02488)
Glutaryl-CoA+Electron-transferring flavoprotein = Glutaconyl-CoA+Reduced electron-transferring flavoprotein (experimental data; R10074)

Associated metabolites:
Glutaryl-CoA; Crotonoyl-CoA; FAD; Palmityl-CoA; Heptadecanoyl CoA; Stearoyl-CoA; Eicosanoyl-CoA; Acetyl-CoA; Propionyl-CoA; Butyryl-CoA; Pentanoyl-CoA; Heptanoyl-CoA; Octanoyl-CoA; Nonanoyl-CoA; Decanoyl-CoA (n-C10:0CoA); Undecanoyl-CoA; Lauroyl-CoA; Tetracosanoyl-CoA; Glutaconyl-CoA; trans-2-Hexenoyl-CoA; (2E)-Octenoyl-CoA; (2E)-Decenoyl-CoA; (2E)-Tetradecenoyl-CoA; 3Z-dodecenoyl-CoA; (2E)-Dodecenoyl-CoA; Isobutyryl-CoA; 2-Methylhexanoyl-CoA; Isovaleryl-CoA; Pristanoyl-CoA; 2-Methylbutyryl-CoA; Acrylyl-CoA; (2E)-Hexadecenoyl-CoA; trans-Octadec-2-enoyl-CoA; Hexanoyl-CoA; FADH; Carbon dioxide

Pathways:
2-aminoadipic 2-oxoadipic aciduria (SMP00719); Carnitine palmitoyl transferase deficiency (I) (SMP00538); Carnitine palmitoyl transferase deficiency (II) (SMP00541); Ethylmalonic Encephalopathy (SMP00181); fatty acid metabolism; Fatty acid Metabolism (SMP00051); Glutaric Aciduria Type I (SMP00186); Glutaric Aciduria Type I (SMP00185); Hyperlysinemia I, Familial (SMP00527); Hyperlysinemia II or Saccharopinuria (SMP00528); Long chain acyl-CoA dehydrogenase deficiency (LCAD) (SMP00539); Lysine degradation (map00310); Lysine degradation (map00310); Medium chain acyl-coa dehydrogenase deficiency (MCAD) (SMP00542); Pyridoxine dependency with seizures (SMP00571); Saccharopinuria/Hyperlysinemia II (SMP00239); Short Chain Acyl CoA Dehydrogenase Deficiency (SCAD Deficiency) (SMP00235); Trifunctional protein deficiency (SMP00545); Tryptophan metabolism (map00380); Very-long-chain acyl coa dehydrogenase deficiency (VLCAD) (SMP00540)

Gene Ontology:
Biological process: fatty acid oxidation; tryptophan metabolic process; fatty-acyl-CoA biosynthetic process; cellular nitrogen compound metabolic process; lysine catabolic process
Cellular component: mitochondrial matrix; mitochondrial inner membrane
Function: catalytic activity; binding; nucleoside binding; purine nucleoside binding; adenyl nucleotide binding; oxidoreductase activity; fad or fadh2 binding; oxidoreductase activity, acting on the ch-ch group of donors; acyl-coa dehydrogenase activity
Molecular function: glutaryl-CoA dehydrogenase activity; fatty-acyl-CoA binding; flavin adenine dinucleotide binding
Process: metabolic process; oxidation reduction

References:
PMID 14702039, PMID 15489334, PMID 15057824, PMID 1438360, PMID 8541831, PMID 9600243, PMID 9711871, PMID 15274622, PMID 18020372, PMID 8900227, PMID 8900228, PMID 14707522, PMID 18775954